The Notch signaling pathway and the interactions between lncRNAs and the pathway
Long noncoding RNAs: fine-tuners hidden in the cancer signaling network. Shanshan Zhao, et al. Cell Death Discov. 2021;7:283. PMC8505617, F3

After Jagged-1 ligand binding to the Notch receptor, the Notch receptor is cleaved by ADAM family of metalloproteases and γ-secretase, leading to the release of NICD. NICD translocates to the nucleus and binds to CBF-1/Su(H)/LAG1 (CSL) transcription factor, displacing co-repressors (Co-Rs), and recruiting co-activators (Co-As), to induce target gene transcription.
